Pathway: selenocysteinyl-tRNA(Sec) biosynthesis
Organism: Alkalilimnicola ehrlichii (strain ATCC BAA-1101 / DSM 17681 / MLHE-1)

Class: Aminoacyl-tRNA biosynthesis

Sub-pathway: L-seryl-tRNA(Sec) from L-serine and tRNA(Sec)
Step 1 of 1: Serine--tRNA ligase, gene serS (Mlg_1699), UniProt Q0A7Z2, EC 6.1.1.11
  tRNA(Ser) + L-serine + ATP = L-seryl-tRNA(Ser) + AMP + diphosphate + H(+) [RHEA:12292]
  tRNA(Sec) + L-serine + ATP = L-seryl-tRNA(Sec) + AMP + diphosphate + H(+) [RHEA:42580]
  Location: Cytoplasm
  Function: Catalyzes the attachment of serine to tRNA(Ser). Is also able to aminoacylate tRNA(Sec) with serine, to form the misacylated tRNA L-seryl-tRNA(Sec), which will be further converted into selenocysteinyl-tRNA(Sec).
  Evidence for the pathway: by sequence model
